Pygo2 (MGI:MGI:1916161)
Organism: Mus musculus
Type: Gene Ontology causal activity model

Annotated activities:
- Pygo2 has chromatin binding [direct assay: PMID 23637336]
- Pygo2 has histone acetyltransferase regulator activity [mutant phenotype: PMID 23637336]
- Pygo2 has histone binding [direct assay: PMID 19487454]
- Pygo2 acts causally upstream of or within spermatid development [genetic interaction: PMID 23637336]
- Pygo2 acts causally upstream of or within developmental growth (occurs in embryo) [mutant phenotype: PMID 17425782]
- Pygo2 acts in canonical Wnt signaling pathway [mutant phenotype: PMID 19487454]
- Pygo2 acts causally upstream of or within roof of mouth development (results in development of secondary palate) [mutant phenotype: PMID 17425782]
- Pygo2 acts causally upstream of or within positive regulation of chromatin binding [mutant phenotype: PMID 23637336]
- Pygo2 acts causally upstream of or within kidney development [genetic interaction: PMID 17425782]
- Pygo2 acts causally upstream of or within regulation of mammary gland epithelial cell proliferation [mutant phenotype: PMID 19487454]
- Pygo2 acts causally upstream of or within canonical Wnt signaling pathway (occurs in embryo) [mutant phenotype: PMID 17425782]
- Pygo2 acts causally upstream of or within mammary gland development [mutant phenotype: PMID 19487454]
- Pygo2 acts causally upstream of or within anatomical structure development (results in development of embryo) [genetic interaction: PMID 17425782]
- Pygo2 acts causally upstream of or within spermatid nucleus differentiation [genetic interaction: PMID 23637336]
- Pygo2 acts in canonical Wnt signaling pathway (occurs in embryo) [genetic interaction: PMID 17425782]
- Pygo2 acts causally upstream of or within lens development in camera-type eye (results in development of lens) [mutant phenotype: PMID 17425782]
- Pygo2 acts causally upstream of or within brain development (results in development of brain venous system) [mutant phenotype: PMID 17425782]
- Pygo2 has protein binding; input Wdr5 [physical interaction: PMID 19487454]
Other statements:
- Pygo2 (located in nucleus) [direct assay: PMID 17425782]